Ammonium Chloride (part 1 of 2)
Rattus norvegicus, Comparative Toxicogenomics Database, MeSH D000643

Ammonium Chloride affects the expression of mRNA:
- A1bg, A2m, A4galt, Aacs, Aadac, Aadat, Aagab, Aanat, Aard, Aatf, Abat, Abca1, Abca5, Abcb1a, Abcb1b, Abcb4, Abcb6, Abcb9, Abcc1, Abcc4, Abcc5, Abcc6, Abcc8, Abcc9, Abcd2, Abcd3, Abcf1, Abcg1, Abcg2, Abcg5, Abcg8, Abi1, Abi2, Abo, Abra, Abtb2, Acaa2, Acaca, Acacb, Acadl, Acadm, Acads, Acadsb, Acadvl, Acat1, Ace, Ackr2, Ackr3, Acly, Acmsd, Aco1, Aco2, Acot1, Acot12, Acot2, Acot7, Acot8, Acox1, Acox2, Acox3, Acp1, Acp1l1, Acp2, Acp3, Acrv1, Acsbg1, Acsl1, Acsl3, Acsl4, Acsl6, Acsm2, Acsm3, Acta1, Actn1, Actn3, Actn4, Actr3, Acvr1b, Acvr1c, Acvr2a, Acvr2b, Acvrl1, Ada, Adam10, Adam15, Adam17, Adam18, Adam1a, Adam2, Adam32, Adam3, Adam4, Adam5, Adam6, Adam7, Adamts1, Adamts4, Adap2, Adar, Adarb1, Adcy10, Adcy2, Adcy3, Adcy4, Adcy6, Adcyap1, Add1, Srebf1, Add2, Add3, Adgrf5, Adgrg1, Adgrl3, Adh4, Adh7, Adipoq, Adk, Adm, Adnp, Adora1, Adora2a, Adora2b, Adora3, Adprh, Adra1a, Adra1b, Adra1d, Adra2b, Adra2c, Adrb1, Adrb2, Adrb3, Adrm1, Afap1, Afm, Afp, Agap2, Ager, Agpat4, Agrn, Agrp, Agt, Agxt, Agtr1b, Agtr2, Agxt2, Ahcy, Ahnak, Ahr, Ahsg, Aif1, Aifm1 (PMID 16483693)
- Aimp1, Aip, Aipl1, Ajuba, Ak1, Ak2, Ak2-ps3, Ak3, Ak4, Akap1, Akap11, Akap14, Akap4, Akap5, Akap6, Akap8, Akap9, Akp3, Akr1a1, Akr1b1, Akr1b1-ps2, Akr1b7, Akr1b15, Akr1c14, Akr1c3, Akr1d1, Akr7a2, Akr7a3, Akt3, Alad, Alb, Alcam, Aldh16a1, Aldh1a2, Aldh1a3, Aldh1a7, Aldh2, Aldh3a1, Aldh3a2, Aldh5a1, Aldh6a1, Aldh7a1, Aldh9a1, Aldoa, Aldob, Aldoc, Alg10, Alk, Allc, Alox15b, Alox5, Alox5ap, Alpi, Alpl, Alx1, Amacr, Ambn, Ambp, Ambra1, Amd1, Amelx, Amh, Amhr2, Amigo1, Amigo2, Amigo3, Amotl2, Ampd1, Ampd2, Ampd3, Amph, Amy1, Andpro, Angpt1, Angpt2, Angptl2, Angptl4, Ank2, Ank3, Ankh, Ankrd1, Ankrd17, Ankrd48, Anp32a, Anp32b, Anpep, Anxa1, Anxa2, Anxa3, Anxa4, Anxa5, Anxa6, Anxa7, Aoc1, Dao, Aoc2-ps1, Aox1, Ap1b1, Ap1g1, Ap2a2, Ap2m1, Ap2s1, Ap3m1, Ap3m2, Apba1, Apba2, Apba3, Apbb1, Apbb3, Apc, Apcs, Apeg3, Apex1, Apln, Aplnr, Aplp2, Apoa2, Apoa5, Apob, Apobec1, Apoc1, Apoc4, Apod, Apoe, Apoh, Apom, App, Aprt, Aptx, Aqp1, Aqp11, Aqp2, Aqp3, Aqp4, Aqp5, Aqp6, Aqp7, Aqp8, Aqp9, Ar, Fdxr, Araf, Arc, Areg, Arf4, Arf5, Arf6, Arfgap1, Arfip1, Arfrp1, Arg1, Arg2 (PMID 16483693)
- Arhgap17, Arhgap39, Arhgap4, Arhgef1, Arhgef11, Arhgef5, Arhgef7, Arid1b, Arid4b, Arl1, Arl2, Arl3, Arl4a, Arl5a, Arl6ip5, Arnt2, Arpc1b, Arr3, Arrb1, Arrb2, Arsb, Art2b, Art3, Art5, Artn, As3mt, Asah1, Asah2, Ascl1, Ascl2, Ascl3, Asgr1, Asic1, Asic2, Asic3, Asic4, Asic5, Asip, Pard3, Asl, Asmt, Asns, Aspa, Aspg, Asrgl1, Ass1, Asz1, Atf2, Atf3, Atf4, Atf5, Atg3, Atic, Atn1, Atox1, Atp11a, Atp12a, Atp1a1, Atp1a2, Atp1a4, Atp1b1, Atp1b2, Atp1b3, Atp1b4, Atp2a2, Atp2a3, Atp2b3, Atp2b4, Atp2c1, Atp4a, Atp4b, Atp5f1a, Atp5f1b, Atp5f1c, Atp5f1d, Atp5f1e, Atp5if1, Atp5mc1, Atp5mc2, Atp5mc2l2, Atp5me, Atp5mk, Atp5pb, Atp5pd, Atp5pf, Atp5po, Atp6ap1, Atp6v0a1, Atp6v0a2, Atp6v0c, Atp6v0c-ps2, Atp6v0e1, Atp6v1b2, Atp6v1f, Atp6v1g2, Atp7a, Atp7b, Atp9a, Atrn, Atrx, Atxn1, Atxn10, Atxn3, Aurka, Aurkb, Avil, Avp, Avpi1, Avpr1a, Avpr1b, Avpr2, Axin1, Axin2, Axl, Azgp1, Azin1, B2m, B3galt4, B3gat2, B3gnt5, B4galnt1, B4galt1, B4galt6, Baat, Bace1, Bad, Bag6, Baiap2, Bak1, Bambi, Banf1, Bard1, Barhl1, Barhl2, Basp1, Batf3, Bax, Bbox1, Bbs2, Bcam, Bcan, Bcar1, Bcas1, Bcat1, Bcat2, Bche, Bckdha, Bckdhb, Bckdk, Bcl10, Bcl2 (PMID 16483693)
- Bcl2l1, Bcl2l10, Bcl2l11, Bcl2l2, Bco1, Bdh1, Bdkrb1, Bdnf, Becn1, Begain, Bet1, Bet1l, Bex3, Bglap, Bgn, Bhlha15, Bhlhe40, Bhlhe41, Bhmt, Bid, Bik, Bin1, Birc2, Birc3, Blcap, Bles03, Blmh, Blvra, Bmal1, Bmf, Bmp1, Bmp15, Bmp2, Bmp3, Bmp4, Bmp6, Bmp7, Bmpr1a, Bmpr2, Bmyc, Bnip1, Bnip3, Bnip3l, Bok, Bpifa1, Bpifa2, Bpifa2f, Bpnt1, Braf, Brca1, Brca2, Brinp1, Brinp2, Brinp3, Brs3, Bsg, Bsnd, Bspry, Bst1, Bst2, Btc, Btg1, Btg2, Btg3, Bub1b, Bud31, Bzw2, C1galt1, C1qb, C1s, C1s-ps1, C3, C3ar1, C4b, C4bpa, C4bpb, C5, C6, C7, C8b, C9, Cabin1, Cabp1, Cabs1, Cacna1a, Cacna1b, Cacna1d, Cacna1e, Cacna1g, Cacna1h, Cacna1i, Cacna2d1, Cacna2d3, Cacnb1, Cacnb2, Cacnb3, Cacng1, Cacng2, Cacng3, Cacng4, Cacng5, Cacng6, Cacng8, Calb1, Calb2, Calca, Calcb, Calcoco1, Calcr, Calcrl, Cald1, Calm1, Calm2, Calr, Calu, Caly, Camk1, Camk1g, Camk2a, Camk2b, Camk2g, Camk2n2, Camk4, Camkv, Camlg, Cand1, Cand2, Cant1, Canx, Cap1, Capn1, Capn3, Capn5, Capn6, Capn8, Capn9, Capns1, Capza3, Ca11, Ca2, Ca3, Ca4, Ca5a, Card9, Cartpt, Casc3, Cask, Caskin1, Casp12, Casp2 (PMID 16483693)
- Casp3, Casp4, Casp6, Casp7, Casp8, Casp9, Casq2, Casr, Cast, Cat, Cav1, Cav2, Cav3, Cavin3, Cblb, Cblif, Cbr1, Cby1, Ccdc50, Cck, Cckar, Cckbr, Ccl11, Ccl17, Ccl2, Ccl20, Ccl22, Ccl24, Ccl28, Ccl3, Ccl4, Ccl5, Ccl7, Ccn1, Ccn2, Ccn3, Ccn4, Ccn5, Ccna2, Ccnb1, Ccnc, Ccnd1, Ccnd2, Ccne1, Ccnf, Ccng1, Ccnl1, Ccr1, Ccr2, Ccr3, Ccr4, Ccr5, Ccr9, Ccs, Cd14, Cd151, Cd164, Cd1d1, Cd2, Cd200, Cd200r1, Cd24, Cd244, Cd28, Cd2ap, Cd320, Cd36, Cd37, Cd38, Cd3d, Cd3g, Cd4, Cd40, Cd40lg, Cd44, Cd46, Cd48, Cd5, Cd52, Cd53, Cd55, Cd59b, Cd6, Cd63, Cd69, Cd74, Cd79b, Cd80, Cd81, Cd82, Cd86, Cd8a, Cd8b, Cd9, Cd93, Cd99l2, Cdc123, Cdc20, Cdc25b, Cdc42, Cdc42bpa, Cdc42bpb, Cdc5l, Cdh1, Cdh10, Cdh11, Cdh13, Cdh17, Cdh18, Cdh2, Cdh22, Cdh23, Cdh3, Cdh4, Cdh6, Cdh8, Cdhr1, Cdhr5, Cdipt, Cdk1, Ldha, Cdk11b, Cdk12, Cdk16, Cdk18, Cdk2, Cdk4, Defb1, Cdk5, Cdk5r1, Cdk5rap1, Cdk5rap2, Cdk6, Cdk7, Cdkl3, Cdkn1a, Cdkn1b, Cdkn2a, Cdkn2b, Cdkn2c, Cdo1, Cdon, Cds1, Cds2, Cdx1, Ceacam1, Ceacam4, Ceacam11, Ceacam3, Cebpa, Cebpb, Cebpe (PMID 16483693)
- Cebpg, Cel, Cela1, Cela2a, Celf2, Celsr1, Celsr2, Celsr3, Cenpf, Cenpi, Cep170, Cep19, Cep350, Cep78, Ces1c, Ces1e, Ces2a, Ces1d, Cesl1, Cetn2, Cetn3, Cfd, Cfh, Cfhr4, Cfl1, Cflar, Cftr, Cgref1, Cgrrf1, Chad, Chat, Chd8, Chek1, Chek2, Chga, Chgb, Chi3l1, Chka, Chkb, Ckb, Chm, Chmp3, Chn1, Chn2, Chp1, Chp1l1, Chp2, Chrd, Chrm1, Chrm2, Chrm3, Chrm4, Chrm5, Chrna1, Chrna10, Chrna2, Chrna3, Chrna4, Chrna5, Chrna6, Chrna7, Chrna9, Chrnb1, Chrnb2, Chrnb4, Chrnd, Chrne, Chrng, Chst10, Chst15, Chst3, Ciart, Cib1, Ciita, Cilk1, Cirbp, Cish, Cit, Cited1, Cited2, Cited4, Cklf, Ckm, Ckmt2, Clca2, Clcc1, Clcn1, Clcn2, Clcn3, Clcn4, Clcn5, Clcn7, Clcnka, Clcnkb, Cldn1, Cldn11, Cldn3, Cldn5, Cldn7, Clec2d, Clec4f, Clic4, Clic5, Clic6, Clip2, Clk2, Clk3, Clmp, Clns1a, Clock, Clpb, Clps, Colq, Clrn1, Clstn3, Clta, Cltb, Cltc, Cltrn, Clu, Cma1, Cmklr1, Cmklr2, Cnbp, Cnga1, Cnga2, Cnga3, Cnga4, Cngb1, Cnksr2, Cnmd, Cnn3, Cnp, Cnr1, Cnr2, Cntd1, Cntfr, Cntn1, Cntn2, Cntn3, Cntn5, Cntn6, Cntnap1, Coil, Col10a1, Col11a1, Col12a1, Col18a1, Col20a1, Col23a1, Col27a1, Col2a1 (PMID 16483693)
- Col3a1, Col4a1, Col4a2, Col4a3, Col5a2, Commd5, Comt, Copb1, Coq3, Coq7, Coq8a, Corin, Coro1a, Coro1b, Coro6, Cort, Cox4i1, Cox4i2, Cox5a, Cox5b, Cox6a1, Cox6a2, Cox6c, Cox6c-ps1, Cox7a2, Cox8a, Cox8b, Cp, Cpa1, Cpa2, Cpa3, Cpb1, Cpb2, Cpd, Cpg1, Cplx2, Cpn1, Cpq, Cps1, Cpsf4, Cpt1b, Cpt2, Cpz, Crabp1, Crabp2, Crcp, Crebbp, Crem, Crh, Crhbp, Crhr1, Crhr2, Crip1, Crip2, Crip2l2, Cript, Crisp1, Crisp2, Crispld2, Crk, Crot, Crp, Crx, Cry2, Cryab, Cryba2, Cryba4, Cryg@, Cryga, Crygb, Crygc, Crygd, Cryge, Crygf, Cryl1, Cs, Csad, Csdc2, Csde1, Csf1, Csf1r, Csf2, Csf2rb, Csf3, Csk, Csl1, Csn1s2a, Csn1s2b, Csn2, Csn3, Csnk1a1, Csnk1d, Csnk1e, Csnk1g1, Csnk1g2, Csnk1g3, Csnk2a1, Csnk2b, Cspg4, Cspg5, Csrp1, Csrp2, Csrp3, Cst11, Cst12, Cst2l, Cst3, Cst6, Cst8, Cstb, Ctbp1, Ctbp2, Ctbs, Ctcf, Ctf1, Cth, Cthrc1, Ctla4, Ctnnb1, Ctnnd2, Ctrb1, Ctrc, Ctrl, Ctsb, Ctsc, Ctsd, Ctse, Ctsh, Ctsj, Ctsk, Ctsl, Ctsm, Ctsq, Ctsr, Ctss, Cttn, Cttnbp2, Ctxn1, Cubn, Cul5, Cux1, Cuzd1, Cx3cl1, Cx3cr1, Cxadr, Cxcl1, Cxcl10, Cxcl12, Cxcl14, Cxcl2 (PMID 16483693)
- Cxcl3, Cxcl6, Cxcl9, Cxcr1, Cxcr2, Cxcr3, Cxcr4, Cxcr5, Cxxc4, Cyb5a, Cyb5b, Cyb5r3, Cyba, Cybb, Cycs, Cyct, Cygb, Cyp11a1, Cyp11b2, Cyp17a1, Cyp19a1, Cyp1a1, Cyp1b1, Cyp21a1, Cyp24a1, Cyp26a1, Cyp26b1, Cyp27a1, Cyp2a1, Cyp2a2, Cyp2a3, Cyp2b1, Cyp2b15, Cyp2b21, Cyp2c11, Cyp2c12, Cyp2c13, Cyp2c22, Cyp2c23, Cyp2c24, Cyp2c55, Cyp2c6, Cyp2d2, Cyp2d4, Cyp2e1, Cyp2f4, Cyp2g1, Cyp2j3, Cyp2j4, Cyp2t1, Cyp3a18, Cyp3a2, Cyp3a9, Cyp4a1, Cyp4a2, Cyp4a3, Cyp4a8, Cyp4b1, Cyp4f1, Cyp4f4, Cyp4f5, Cyp4f6, Cyp4v3, Cyp4x1, Cyp51, Cyp7a1, Cyp7b1, Cyp8b1, Cysltr1, Cysltr2, Cyss, Cyth1, Dab2, Dab2ip, Dad1, Dag1, Dap, Dapk3, Dars1, Daxx, Dbh, Dbi, Dbil5, Dbn1, Dbnl, Dbp, Dbt, Dcbld2, Dck, Dclk1, Dclre1c, Dcm5, Dcn, Dcps, Dctn1, Dctn4, Dctpp1, Dctpp1-ps2, Dcx, Ddah1, Ddb1, Ddc, Ddit3, Ddit4, Ddit4l, Ddn, Ddr1, Ddr2, Ddt, Ddx1, Ddx20, Ddx25, Ddx39a, Ddx39b, Ddx46, Ddx5, Ddx52, Decr1, Decr2, Dedd, Defa24, Defa5, Defb22, Defb4, Degs1, Des, Dffa, Dffb, Dgat1, Dgat2, Dgka, Dgkg, Dgki, Dgkz, Dhcr7, Dhfr, Dhfr-ps1, Dhh, Dhodh, Dhrs4, Dhrs9, Dio1, Dio3, Disc1, Dkk3, Dlat, Dlc1, Dlg1, Dlg3, Dlg4 (PMID 16483693)
- Dlgap1, Dlgap2, Dlgap3, Dlgap4, Dll1, Dll3, Dlst, Dlx2, Dlx5, Dmd, Dmgdh, Dmp1, Dmrt1, Dmtf1, Dnah1, Dnah10, Dnah11, Dnah12, Dnah2, Dnah5, Dnah9, Dnaja1, Dnaja2, Dnajb9, Dnajc12, Dnajc2, Dnajc21, Dnajc3, Dnajc4, Dnajc5, Dnase1, Dnase1l3, Dnase2, Dnase2b, Uox, Dnm1, Dnm1l, Dnm2, Dnm3, Dnph1, Dnttip1, Doc2a, Doc2b, Dock9, Dpep1, Dpf1, Dpp3, Dpp7, Dpy30, Dpyd, Dpys, Dpysl2, Dpysl3, Dpysl4, Dpysl5, Drd1, Drd2, Drd3, Drd4, Drd5, Drgx, Drp2, Dspp, Duox1, Duox2, Dusp1, Dusp12, Dusp4, Dusp5, Dusp6, Dusp7, Dut, Dvl1, Dync1i1, Dync1li1, Dync1li2, Dynll1, Dynll2, Dynlrb1, Dynlt1, Dyrk1a, E2f5, E2f6, Eaf2, Ebf1, Ebp, Ece1, Ecel1, Ech1, Echs1, Eci1, Ecm1, Eddm3b, Edn1, Edn2, Edn3, Ednrb, Eef1a2, Eef1d, Eef2, Eef2k, Efemp1, Efna1, Efna2, Efna3, Efnb1, Efs, Egf, Egfl7, Egfr, Egln1, Egln2, Egln3, Egr1, Egr2, Egr3, Egr4, Ehd2, Ehd3, Ehd4, Ehhadh, Lbp, Eif2ak1, Eif2ak2, Eif2ak3, Eif2b1, Eif2b2, Eif2b3, Eif2b4, Eif2b5, Eif2s1, Eif4a1, Eif4e, Eif4ebp1, Eif5, Eif5a2, Eif5b, Eif5b-ps1, Eif5-ps1, Eif5-ps6, Elac2, Elavl2, Elavl4, Elf1, Eloa, Elob, Eloc, Elovl5, Elovl6, Elp1, Emb, Emd (PMID 16483693)
- Eml2, Emp1, Emp3, Eno1, Eno1-ps1, Eno1-ps13, Eno2, Eno3, Enpp1, Enpp3, Ensa, Entpd1, Entpd2, Entpd3, Entpd6, Ep300, Epas1, Hlf, Epb41l1, Epb41l3, Epcam, Epha3, Epha5, Epha7, Epha8, Ephb1, Ephx1, Ephx2, Epm2a, Epn1, Epn2, Epo, Epor, Erap1, Erbb2, Erc1, Ereg, Erg, Ero1a, Erp29, Errfi1, Esm1, Espn, Esr2, Esrrb, Esyt1, Etfa, Ets1, Exoc2, Exoc3, Exoc5, Exoc6, Exoc7, Exoc8, Extl3, Eya2, Ezr, F10, F11r, F13a1, F2, F2r, F2rl1, F2rl2, F3, F7, F9, Faah, Fabp1, Fabp2, Fabp3, Fabp4, Fabp5, Fabp6, Fabp7, Fabp9, Fadd, Fads1, Fads2, Fads3, Faf1, Fah, Faim2, Fam149a, Fam162a, Fam3c, Fancc, Fap, Fas, Faslg, Fat1, Fat2, Fat3, Fau, Fbln2, Fbln5, Fbn1, Fbp1, Fbxl14, Fbxl20, Fbxo2, Fbxo32, Fbxo6, Fcer1a, Fcer1g, Fcer2, Fcgr1a, Fcgr2a, Fcgr2b, Fcgrt, Fcna, Fcnb, Fdft1, Fdps, Fdps-ps4, Fdx1, Fen1, Fer, Fetub, Fev, Fez1, Fez2, Ffar1, Fga, Fgb, Fgd4, Fgf1, Fgf10, Fgf11, Fgf12, Fgf14, Fgf19, Fgf16, Fgf17, Fgf18, Fgf2, Fgf20, Fgf21, Fgf22, Fgf23, Fgf3, Fgf4, Fgf5, Fgf6, Fgf7, Fgf9, Fgfbp1, Fgfr1, Fgfr1-ps1, Fgfr2, Fgfr3 (PMID 16483693)
- Fgg, Fgl1, Fgl2, Fgr, Fh, Fhl1, Fhl2, Fibp, Filip1, Fkbp1b, Fkbp4, Flg, Flot1, Flot2, Flt1, Flt3, Flt4, Fmo1, Fmo2, Fmo3, Fmo4, Fmo5, Fmod, Fn1, Fnbp1, Fndc5, Fnta, Fntb, Folh1, Folr1, Fos, Fosl1, Foxa1, Foxa2, Foxa3, Foxc2, Foxd1, Foxd3, Foxd4, Foxe1, Foxe3, Foxi2, Foxo1, Foxq1, Frk, Frmd4b, Frmd6, Fshb, Fshr, Fst, Fstl1, Fstl3, Ftcd, Fth1, Ftl1, Ftl1l1, Ftl1l7, Fuca1, Furin, Fut1, Fut2, Fut4, Fut9, Fxc1-ps1, Fxyd1, Fxyd2, Fxyd3, Fxyd4, Fxyd6, Fxyd7, Fyn, Fzd1, Fzd2, Fzd4, Fzd5, Fzd6, Fzd9, G6pc1, G6pc3, G6pd, Gab2, Gabarap, Gabarapl2, Gabbr1, Gabbr2, Gabra1, Gabra2, Gabra3, Gabra4, Gabra6, Gabrb1, Gabrb2, Gabrb3, Gabrd, Gabre, Gabrg1, Gabrg3, Gabrp, Gabrq, Gabrr1, Gabrr2, Gabrr3, Gad1, Gad2, Gadd45a, Gadd45g, Gak, Gal, Gale, Galnt1, Galnt10, Galnt5, Galnt7, Galp, Galr1, Galr2, Galr3, Galt, Gamt, Gap43, Gapdh, Gapdhl10, GAPDH-PS11, Gapdh-ps118, Gapdh-ps14, Gapdh-ps2, Gapdh-ps99, Gapdhs, Gas7, Gast, Gata1, Gata2, Gata3, Gata4, Gata6, Gbx2, Gc, Gcg, Gcgr, Gch1, Gchfr, Gck, Gclm, Gcm1, Gcnt1, Gcnt3, Gcsh, Gda, Gdf10, Gdf11 (PMID 16483693)
- Gdf15, Gdf6, Gdf7, Gdf9, Gdi1, Gdi2, Gdnf, Gemin2, Gfer, Gfi1, Gfra1, Gfra2, Gfra3, Ggcx, Ggh, Ggt7, Ggta1, Gh1, Gnrhr, Ghr, Ghrh, Ghrhr, Ghrl, Ghsr, Gimap1, Gimap4, Gimap5, Gip, Gipc1, Gipr, Git1, Gja1, Gja10, Gja3, Gja4, Gja5, Gjb1, Gjb3, Gjb4, Gjb5, Gjb6, Gjc2, Gjc3, Gjd2, Gjd4, Gk, Gldn, Glg1, Gli1, Glp1r, Glp2r, Glra2, Glrx, Glrx3, Gls, Glud1, Glycam1, Gm2a, Gmeb2, Gmfg, Gmpr, Gmpr2, Gna12, Gna15, Gnai1, Gnai3, Gnal, Gnao1, Gnaq, Gnas, Gnat3, Gnaz, Gnb1, Gnb2, Gnb3, Gnb4, Gnb5, Gne, Gng10, Gng11, Gng12, Gng3, Gng5, Gng7, Gng8, Gnl3, Gnmt, Gnpat, Gnrh1, Golga2, Golgb1, Golph3, Gorasp1, Gorasp2, Gosr1, Gosr2, Got1, Got2, Gp1bb, Gp2, Gp5, Gpam, Gpbar1, Gpc2, Gpd1, Gpd2, Gper1, Gpha2, Gpld1, Gpm6a, Gpm6b, Gpnmb, Gpr149, Gpr156, Gpr173, Gpr176, Ackr5, Gpr19, Gpr20, Gpr27, Gpr3, Gpr37, Gpr37l1, Gpr50, Gpr55, Gpr83, Gpr85, Gpr88, Gprasp1, Gpsm1, Gpt, Gpx1, Gpx3, Gpx4, Gpx5, Gpx6, Grb14, Grb2, Grb7, Grem1, Gria1, Gria2, Gria3, Grifin, Grik1, Grik2, Grik3, Grik5, Grin1, Grin2a, Grin2c (PMID 16483693)
- Grin2d, Grin3a, Grin3b, Grip2, Gripap1, Grk1, Grk2, Grk3, Grk4, Grk5, Grk6, Grm1, Grm2, Grm3, Grm4, Grm7, Grm8, Grn, Grp, Grpel1, Grpr, Gsc, Gsk3a, Gsk3b, Gsr, Gss, Gsta3, Gstm1, Gstk1, Gstm2, Gstm3, Gstm4, Gstm5, Gstm7, Gsto1, Gstp1, Gstt1, Gstt2, Gtf2a1, Gtf2a2, Gtf2b, Gtf2f2, Gtf2i, Gtf2ird1, Gtf3c1, Guca2a, Guca2b, Gucy1a2, Gucy1b1, Gucy1b2, Gucy2c, Gucy2d, Gucy2e, Gucy2f, Gucy2g, Gulo, Gusb, Gyg1, Gys2, Gzma, Gzmb, Gzmc, Gzmf, Gzmk, Gzmm, H1f0, H1f4, H1f6, H2ac1, H2az1, H2bc1, H2bc4, H3f3a, H3f3b, H4c1, H4c14, H4c8, Haao, Hacl1, Hadh, Hadha, Hadhb, Hagh, Hal, Hamp, Hand1, Hand2, Hao2, Hap1, Hapln1, Hapln2, Has1, Has2, Has3, Haus1, Havcr1, Hba-a2, Hbe1, Hbegf, Hbp1, Hcar2, Hcfc1r1, Hck, Hcn1, Hcn2, Hcn3, Hcn4, Hcrt, Hcrtr1, Hcrtr2, Hdac1, Hdac1l, Hdac2, Hdac3, Hdac4, Hdac5, Hdac6, Hdc, Hdgf, Hdgfl1, Hdgfl2, Hdgfl3, Hdlbp, Hemgn, Heph, Herpud1, Hes1, Hes2, Hes3, Hes5, Hey1, Hey2, Hfe, Hgf, Hhex, Hibadh, Hif1a, Hif3a, Higd1a, Hint3, Hip1, Hip1r, Hipk3, Hist1h2bg, Hist1h2bq, Hist1h4a, Hist2h4a, Hivep2, Hk1, Hk3, Hmbs (PMID 16483693)
- Hmga1, Hmgb1, HMGB1-PS1, Hmgb1-ps5, Hmgb2, Hmgb2-ps6, Hmgcl, Hmgcr, Hmgcs1, Hmgcs2, Hmmr, Hmox1, Hmox2, Hnf1a, Hnf4a, Hnmt, Hnrnpa1, Hnrnpa1-ps28, Hnrnpa3, Hnrnpab, Hnrnpc, Hnrnpf, Hnrnph1, Hnrnpk, Hnrnpl, Hnrnpm, Hnrnpr, Hnrnpu, Homer1, Homer3, Homez, Hopx, Hoxa1, Hoxa2, Hoxa5, Hoxa9, Hoxb1, Hoxb7, Hoxc4, Hoxc5, Hoxc8, Hoxd3, Hp, Hpca, Hpcal1, Hpcal4, Hpd, Hpgd, Hpgds, Hpn, Hprt1, Hps1, Hpx, Hr, Hrc, Hrg, Hrh1, Hrh2, Hrh3, Hrh4, Hs3st1, Hs3st2, Hsbp1, Hsd11b1, Hsd11b2, Hsd17b1, Hsd17b10, Hsd17b12, Hsd17b2, Hsd17b3, Hsd17b4, Hsd17b7, HSD3B, Hsd3b1, Hsd3b5, Hsd3b2, Hsd3b7, Hsf1, Hsf2, Hsp90aa1, Hsp90ab1, Hspa1a, Hspa1b, Hspa2, Hspa4, Hspa5, Hspa8, Hspa8-ps17, Hspa8-ps20, Hspa9, Hspb1, Hspb2, Hspb3, Hspb6, Hspb7, Hspb8, Hspbap1, Hspbp1, Hspd1, Hspe1, Htr1a, Htr1b, Htr1d, Htr1f, Htr2a, Htr2b, Htr2c, Htr3a, Htr3b, Htr5a, Htr5b, Htr6, Htr7, Htra1, Htt, Hyal2, Hyou1, Iapp, Ibsp, Icam1, Icmt, Id1, Id2, Id3, Id4, Ide, Idh1, Idh3a, Idh3b, Idh3g, Idi1, Ido1, Ifi27, Ifi47, Ifit1, Ifitm2, Ifitm3, Ifna1, Ifna2, Ifnb1, Ifng, Ifngr1, Igbp1, Igf1, Igf1r, Igf2, Igf2bp1, Zbp1, Igf2r, Igfals, Igfbp1 (PMID 16483693)
- Igfbp2, Igfbp3, Igfbp4, Igfbp5, Igfbp6, Igg-2a, Ighe, Ighmbp2, Igsf1, Igsf6, Ihh, Ikbkb, Il10, Il10ra, Il11, Il11ra1, Il12a, Il12b, Il12rb1, Il12rb2, Il13, Il13ra1, Il13ra2, Il15, Il17a, Il17b, Il18, Il18bp, Il1a, Il1b, Il1r1, Il1r2, Il1rap, Il1rl1, Il1rl2, Il1rn, Il2, Il23a, Il24, Il2ra, Il2rg, Il3, Il3ra, Il4, Il4r, Il5, Il5ra, Il6, Il6r, Il6st, Il7, Il9r, Ilf3, Ilk, Ilkap, Impa1, Impa2, Impg1, Ina, Inha, Inhba, Inhbb, Inhbc, Inhbe, Inpp4a, Inpp4b, Inpp5d, Inpp5j, Inppl1, Ins1, Ins2, Insig1, Insig2, Insl3, Insl6, Insrr, Ip6k1, Ip6k2, Ipcef1, Ipmk, Ipo13, Ireb2, Irf1, Irs1, Irs2, Irs3, Isca1, Isca1-ps1, Isl1, Isl2, Itfg1, Itga1, Itga2, Itga6, Itga8, Itgad, Itgal, Itgam, Itgb1, Itgb7, Itih3, Itpka, Itpkb, Itpkc, Itpr1, Itpr3, Itsn1, Ivd, Jag1, Jag2, Jak1, Jak2, Jdp2, Jmjd1c, Jtb, Jun, Junb, Jund, Kalrn, Kank3, Kap, Kat7, Kcna1, Kcna2, Kcna3, Kcna4, Kcna5, Kcna6, Kcnab1, Kcnab2, Kcnab3, Kcnc2, Kcnc3, Kcnc4, Kcnd3, Kcne1, Kcne2, Kcne3, Kcng2, Kcng3, Kcnh1, Kcnh2, Kcnh4, Kcnh5, Kcnh6, Kcnh8, Kcnip1, Kcnip2, Kcnip3, Kcnj1 (PMID 16483693)
- Kcnj10, Kcnj11, Kcnj12, Kcnj13, Kcnj15, Kcnj16, Kcnj2, Kcnj3, Kcnj4, Kcnj5, Kcnj8, Kcnj9, Kcnk1, Kcnk10, Kcnk13, Kcnk15, Kcnk2, Kcnk3, Kcnk4, Kcnk6, Kcnk9, Kcnmb1, Kcnmb2, Kcnmb4, Kcnn1, Kcnn2, Kcnn3, Kcnn4, Kcnq1, Kcnq2, Kcnq3, Kcnq4, Kcnq5, Kcns1, Kcns2, Kcns3, Kcnt1, Kcnv1, Kctd1, Kdm3a, Keap1, Glyatl2, Khdrbs2, Khdrbs3, Khk, Khsrp, Kif11, Kif1b, Kif1c, Kif27, Kif2a, Kif3a, Kif3c, Kif4a, Kif5b, Kif6, Kifc1, Kifc3, Kir3dl1, Kirrel1, Kiss1r, Kit, Kitlg, Kl, Klc1, Klc3, Klf10, Klf15, Klf2, Klf4, Klf5, Klf6, Klf9, Klhl12, Klhl17, Klhl24, Klhl41, Klk1, Klk1c2, Klk6, Klk8, Klkb1, Klra22, Klra5, Klrb1a, Klrb1b, Klrb1f, Klrc1, Klrc2, Klrc3, Klrd1, Klre1, Klrg1, Klrh1, Klrk1, Kmo, Kng1, Kng2, Kpna1-ps5, Kpna2, Kpnb1, Kras, Kremen1, Krt14, Krt16, Krt18, Krt19, Krt20, Krt5, Krt9, Kyat1, Lalba, Lama3, Lamb2, Lamb3, Lamc1, Lamc2, Lamp1, Lamp2, Lancl1, Laptm5, Lasp1, Lat, Lat2, Lbr, Lcat, Lcn1, Lcn2, Lcn5, Lct, Ldhb, Ldhc, Ldlr, Lef1, Lep, Lepr, Leprot, Lfng, Lgals1, Lgals2, Lgals3, Lgals3bp, Lgals4, Lgals5, Lgals7, Lgals9, Lgi1, Lgmn, Lgr4, Lhb (PMID 16483693)
- Lhcgr, Lhfpl1, Lhx1, Lhx5, Lhx8, Lhx9, Lif, Lifr, Lig1, Lim2, Limk1, Limk2, Lin7a, Line, Lipa, Lipc, Lipe, Lipf, Lipg, Llgl1, Lman1, Lmbrd1, Lmna, Lmnb1, Lmo1, Lmx1b, Lnpep, Lonp1, Lox, Lpar1, Lpar3, Lpl, Lrat, Lrit1, Lrp3, Lrp4, Lrpap1, Lrrc15, Lrrc3, Lrrc7, Lrrcc1, Lrrn3, Lsr, Lss, Lst1, Lta, Lta4h, Ltb4r, Ltb4r2, Ltbp2, Ltbp3, Ltc4s, Lum, Luzp1, Lxn, Ly49i2, Ly49s7, Ly6al, Ly6i, Ly6c, Ly6g5c, Lyc2, Lyn, Lypd3, Lypla1, Lypla2, Lyz2, Lzts1, Lzts3, Macrod1, Macroh2a1, Madcam1, Madd, Maf, Mafb, Mafg, Mafk, Mag, Maged1, Maged2, Magi2, Magi3, Magt1, Mak, Mal, Mamdc4, Man2a1, Manea, Maoa, Maob, Map1a, Map1b, Map1lc3b, Map2, Map2k1, Map2k2, Map2k5, Map2k6, Map3k1, Map3k12, Map3k2, Map3k8, Map4k3, Map6, Mapk1, Mapk3, Mapk12, Mapk13, Mapk14, Mapk15, Mapk4, Mapk6, Mapk7, Mapk8, Mapk8ip1, Mapk9, Mapkapk2, Mapre1, Mapt, Marcks, Marcksl1, Marf1, Mark1, Mark2, Mark3, Mas1, Masp1, Masp2, Mast1, Mat1a, Matk, Matr3, Mb, Mbl1, Mbl2, Mbp, Mbtps1, Mc2r, Mc3r, Mc4r, Mc5r, Mcam, Mcf2l, Mcfd2, Mchr1, Mcm6, Mcpt1, Mcpt3, Mcpt4, Mcpt8, Mcpt8l2 (PMID 16483693)
- Mdh1, Mdh2, Mdk, Me1, Mecp2, Mecr, Mef2d, Mefv, Megf10, Megf6, Megf8, Men1, Meox2, Mep1a, Mepe, Mertk, Met, Metap2, Mfn1, Mfn2, Mgat1, Mgat2, Mgat3, Mgat5, Mgll, Mgmt, Mgp, Mgst1, Mia, Mical2, Micu2, Mid1, Mif, Mifl4, Minpp1, Minpp1-ps1, Miox, Mip, Mipep, Mitf, Mk1, Mkln1, Mllt3, Mlst8, Mlycd, Mme, Mmp10, Mmp11, Mmp12, Mmp13, Mmp14, Mmp16, Mmp2, Mmp23, Mmp3, Mmp7, Mmp8, Mmp9, Mnat1, Mob4, Mobp, Mog, Mogs, Mos, Mpc1, Mpdz, Mpeg1, Mpg, Mpp2, Mpp3, Mpp4, Mpped2, Mprip, Mpst, Mpz, Mr1, Mras, Mre11, Mrfap1, Mrgprf, Mrgprx1, Mrgprx3, Myl12b, Mrpl17, Mrpl23, Mrps26, Mrs2, Ms4a14, Ms4a2, Msh2, Msi1, Msln, Msmb, Msn, Msra, Mst1, Mstn, Msx1, Msx2, Mt1a, Mt2, Mt3, Mtarc2, Mterf1, Mthfd1, Mthfr, Mtmr9, Mtnr1a, Mtnr1b, Mtor, Mtpn, Mtr, Mtus1, Muc1, Muc13, Muc4, Muc6, Mug1, Mup4, Mup5, Musk, Mutyh, Mvd, Mvp, Mx1, Mx2, Mxd3, Mxi1, Mybbp1a, Mybpc1, Mybph, Myc, Mycn, Mycs, Myf6, Myh1, Myh10, Myh11, Myh13, Myh2, Myh3, Myh4, Myh6, Myh7, Myl1, Myl12a, Myl3, Myl9, Mylk2, Myl11, Mynn (PMID 16483693)
- Myo16, Myo1a, Myo1b, Myo1c, Myo1d, Myo1e, Myo5a, Myo5b, Myo7a, Myo9a, Myo9b, Myoc, Myocd, Myod1, Myog, Myom1, Myoz3, Naa35, Naaladl1, Nab1, Nacc1, Nadsyn1, Naglt1, Nampt, Nap1l1, Napa, Napsa, Nat1, Nat2, Nat3, Nat8, Nat8f1, Nat8f3, Nat8f5, Nav2, Nbl1, Nbn, Ncam1, Ncan, Ncdn, Ncf1, Nckap1, Nucleolin, Ncoa2, Ncoa3, Ncoa6, Ncor1, Ncr1, Ncr3, Ncs1, Nde1, Ndel1, Ndrg2, Ndrg4, Ndst1, Ndufa10, Ndufa10l1, Ndufa11, Ndufa5, Ndufa7, Ndufaf3, Ndufs6, Ndufv2, Ndufv3, Ndufv3-ps1, Necab1, Necab2, Nectin1, Nedd4, Nefh, Nefl, Nefm, Nek2, Nell1, Neo1, Nes, Neu1, Neu2, Neu3, Neurod1, Neurod2, Neurog1, Neurog3, Nexn, Nf2, Nfasc, Nfe2l2, Nfia, Nfib, Nfic, Nfil3, Nfkb1, Nfkbia, Nfkbib, Nfkbil1, Nfs1, Nfyb, Nfyc, Ngb, Ngef, Ngf, Ngfr, Nherf1, Nherf2, Niban1, Nid1, Ninj1, Ninj2, Nip7, Nkg7, Nkr-p1c, Nkx2-1, Nkx2-5, Nkx6-1, Nlgn2, Nlgn3, Nlrp6, Nme1, Nme2, Nme2-ps1, Nme3, Nme4, Nme6, Nme7, Nmt1, Nmu, Nmur1, Nmur2, Nnat, Noct, Nog, Nol3, Nolc1, Nop58, Nos1ap, Nos2, Nos3, Nostrin, Notch1, Notch2, Notch3, Nova1, Nox4, Np4, Npas4, Npb, Npc1, Npc2, Npepps, Npffr1 (PMID 16483693)
- Npffr2, Nphs1, Nphs2, Nploc4, Npm1, Nppa, Nppb, Nppc, Npr1, Npr2, Npr3, Nptn, Nptx1, Nptx2, Npvf, Npw, Npy, Npy1r, Npy2r, Npy4r, Npy5r, Nqo1, Nr0b1, Nr0b2, Nr1d1, Nr1h2, Nr1h3, Nr1h4, Nr1i2, Nr1i3, Nr2c1, Nr2c2, Nr2f1, Nr2f2, Nr2f6, Nr3c1, Nr3c2, Nr4a1, Nr4a2, Nr4a3, Nr5a1, Nr5a2, Nradd, Nras, Nrcam, Nrdc, Nrep, Nrf1, Nrg1, Nrg2, Nrgn, Nrp1, Nrp2, Nrxn1, Nsf, Nsfl1c, Nsg1, Nsmf, Ntf3, Ntf4, Ntn1, Ntn3, Ntrk1, Ntrk2, Ntrk3, Nts, Nucb1, Nucb2, Nucks1, Nudc, Nudt1, Nudt4, Nudt6, Numb, Nup153, Nup155, Nup210, Nup50, Nup54, Nup58, Nup62, Nup88, Nup98, Nupr1, Nutf2, Nxf1, Nxph1, Nxph3, Nxph4, Oas1a, Oas1b, Oat, Obp1f, Obp2b, Obp3, Obscn, Ocln, Ocm, Odc1, Odf1, Odf2, Oga, Ogfr, Ogg1, Ogt, Olah, Olfm1, Olfm3, Olig1, Olr1, Olr1191, Olr1469, Olr1500, Olr1523, Olr59, Omd, Orm1, Onecut1, Opa1, Oplah, Opn1mw, Opn1sw, Opn4, Oprd1, Oprk1, Oprl1, Oprm1, Optn, Or10al7, Or10d1, Or10d1b, Or10g1b, Or13c7e, Or13p4, Or1ad6, Or1e16d, Or1e18, Or1e31, Or1e35b, Or1f19e, Or1f29, Or1f45, Or1n1b, Or2a7, Or2at1, Or2b2, Or2c1, Or2t26, Or2y13, Or2z2, Or4b1d (PMID 16483693)
- Or4c52, Or51a39, Or5a3, Or5ac23, Or5ak25, Or6a2, Or6d13, Or6d13b, Or6f2, Or7a37, Or7a38d, Or7a38e, Or7a39, Or7d11b-ps1, Or7h7, Or7h7b, Or8c18, Or8g20b, Or8g20e, Or8g23, Or9s23, Or9s23b, Orc1, Osgep, Osgin1, Ostf1, Otc, Otof, Otos, Otp, Luzp4, Otx2, Oxt, Oxtr, P22k15, P2rx1, P2rx2, P2rx3, P2rx5, P2rx6, P2rx7, P2ry1, P2ry12, P2ry14, P2ry2, P2ry4, P2ry6, P3h1, P3h4, P4ha1, P4hb, Plbd2, Pabpn1, Pacs1, Pacsin1, Padi1, Padi2, Padi3, Padi4, Pafah1b1, Pafah1b2, Pafah1b3, Pafah2, Pah, Paics, Pak1, Pak2, Palm, Pam, Pank4, Paox, Parg, Park7, Park7-ps2, Parp1, Patj, Pawr, Pax3, Pax4, Pax6, Pax8, Pbld1, Pbsn, Pc, Podxl, Pcbd1, Pccb, Pcdh8, Pcdha12, Pcdha13, Pcdha3, Pcdha4, Pcdha6, Pcdha7, Pcdha8, Pcdha9, Pcdhac1, Pcdhac2, Pcdhb12, Pck1, Pcmt1, Pcna, Pcolce, Pcp4, Pcsk1, Pcsk1n, Pcsk2, Pcsk4, Pcsk6, Pcsk7, Pctp, Pcyox1, Pcyt1a, Pcyt1b, Pcyt2, Pdap1, Pdc, Pdcd2, Pdcd4, Pdcl, Pde10a, Pde11a, Pde1a, Pde1c, Pde2a, Pde3a, Pde3b, Pde4a, Pde4c, Pde4dip, Pde5a, Pde6h, Pde7a, Pde7b, Pde9a, Pdgfa, Pdgfb, Pdgfc, Pdgfra, Pdgfrb, Pdha1, Pdha2, Pdia3, Pdia4, Pdia6, Pdk1, Pdk2, Pdk4, Pdlim1, Pdlim3, Pdlim7 (PMID 16483693)
- Pdp1, Pdp2, Pdpk1, Pdpn, Pdxk, Pdxkl1, Pdxp, Pdyn, Pdzd2, Pdzk1, Pdzk1ip1, Pebp1, Pecr, Penk, Per1, Per2, Per3, Pex11a, Pex12, Pex14, Pex2, Pex3, Pex5l, Pex6, Pf4, Pfdn6, Pfkfb1, Pfkfb2, Pfkfb3, Pfkfb4, Pfkl, Pfkm, Pfkp, Pfn1, Pfn2, Pepf, Pgam1, Pgam1-ps9, Pgam2, Pgap2, Pgc, Pgf, Pggt1b, Pgk1, Pglyrp1, Pgm1, Pgrmc1, Phaf1, Phax, Phb1, Phb2, Phex, Phgdh, Phka1, Phkg1, Phkg2, Phlda1, Phlpp1, Phox2a, Phrf1, Phtf1, Phyh, Pi4k2a, Pi4ka, Pi4kb, Pias3, Picalm, Pick1, Pigl, Pigm, Pigr, Pik3c2g, Pik3c3, Pik3ca, Pik3r1, Pik3r2, Pik3r3, Pim1, Pip, Pip4k2a, Pip4k2c, Pitpna, Pitpnb, Pitx1, Pitx2, Pitx3, Pja2, Pkd1, Pkia, Pkib, Pklr, Pkm, Pkn1, Pkn2, Pla1a, Pla2g10, Pla2g1b, Pla2g2a, Pla2g2c, Pla2g5, Pla2g6, Plaa, Plaat3, Plagl1, Plat, Plau, Plaur, Plb1, Plcb2, Plcb3, Plcb4, Plce1, Plcg1, Plcg2, Pld1, Pld2, Plec, Plekha5, Plekhb1, Plg, Plin1, Plk1, Plk2, Plk3, Pllp, Pln, Plod1, Plod2, Plod3, Plp1, Plpp1, Plpp2, Plpp3, Plrg1, Pls3, Plscr1, Plvap, Pmch, Pmfbp1, Pmp22, Sag, Pmpca, Pmpcb, Pnlip, Pnliprp1, Pnma1, Pnoc, Pnpla7, Pnrc1, Pola2, Polb (PMID 16483693)
- Pold1, Polg, Polk, Polr1a, Polr1b, Rpa2, Polr2f, Polr2g, Polr2h, Polr2h-ps1, Polr2m, Polr2m-ps4, Polr3k, Pom121, Pomc, Pomt1, Pon1, Por, Pou1f1, Pou2f1, Pou2f2, Pou2f3, Pou3f1, Pou3f2, Pou3f4, Pou4f2, Pou5f2, Pou6f1, Ppara, Ppard, Pparg, Ppargc1a, Ppargc1b, Ppat, Ppbp, Ppfia3, Ppfia4, Ppia, Ppial4g, Ppib, Ppif, Ppig, Ppil3, Ppm1a, Ppm1b, Ppm1e, Ppm1f, Ppp1ca, Ppp1cb, Ppp1cc, Ppp1r10, Ppp1r12a, Ppp1r14a, Ppp1r14b, Ppp1r14c, Ppp1r14d, Ppp1r15a, Ppp1r17, Ppp1r1a, Ppp1r2, Ppp1r3b, Ppp1r9a, Ppp1r9b, Ppp2ca, Ppp2cb, Ppp2r1a, Ppp2r2a, Ppp2r2b, Ppp2r2d, Ppp2r5b, Ppp3ca, Ppp3cb, Ppp3r1, Ppp3r2, Ppp4c, Ppp4r1, Ppp5c, Ppp6c, Ppt1, Ppt2, Ppy, Prap1, Prb1, Prdm2, Prdx1, Prdx1-ps2, Prdx2, Prdx3, Prdx4, Prdx5, Prdx6, Preb, Prelp, Prep, Prf1, Prg2, Prh1, Prim2, Prkaa1, Prkaa2, Prkab1, Prkab2, Prkaca, Prkacb, Prkag1, Prkar2b, Prkca, Prkcb, Prkcd, Prkce, Prkcg, Prkch, Prkci, Prkcq, Prkcz, Prkd1, Prkg2, Prkn, Prl, Prl2a1, Prl2b1, Prl3a1, Prl3b1, Prl3c1, Prl3d1, Prl3d4, Prl4a1, Prl5a1, Prl6a1, Prl7a3, Prl7b1, Prl7d1, Prl8a2, Prl8a4, Prl8a5, Prl8a7, Prlh, Prlhr, Prlr, Prm1, Prm2, Prm3, Prmt3, Prnp, Proc, Prok1, Prokr1, Prokr2, Prom1, Prom2, Prop1 (PMID 16483693)
- Pros1, Prp2, Prp25l1, Prp2l1, Prpf18, Prpf19, Prps1, Prps1l1, Prps2, Prpsap1, Prpsap2, Prb3, Prr4, Prrx1, Prss1, Prss12, Prss8, Prtn3, Prx, Psap, Sftpa1, Psat1, Psd, Psen1, Psen2, Psg19, Psgb1, Psip1, Psma1, Psma2, Psma3, Psma3l, Psma4, Psma5, Psma6, Psma7, Psmb1, Psmb2, Psmb3, Psmb4, Psmb5, Psmb6, Psmb7, Psmb8, Psmb9, Psmc1, Psmc2, Psmc3, Psmc3ip, Psmc4, Psmc5, Psmd1, Psmd4, Psmd9, Psme1, Psme2, Psme4, Pspn, Ptafr, Ptbp3, Ptch1, Pten, Tep1, Pter, Ptf1a, Ptgdr, Ptgds, Ptger1, Ptger2, Ptger3, Ptger4, Ptges, Ptgfr, Ptgfrn, Ptgir, Ptgis, Ptgr1, Ptgs1, Ptgs2, Pth, Pth1r, Pth2r, Ptk2, Ptk2b, Ptma, Ptms, Ptn, Ptp4a1, Ptpn1, Ptpn11, Ptpn12, Ptpn13, Ptpn18, Ptpn2, Ptpn21, Ptpn23, Ptpn5, Ptpn6, Ptpn7, Ptprc, Ptpre, Ptprf, Ptprh, Ptprj, Ptprk, Ptprm, Ptprn, Ptprn2, Ptpro, Ptprr, Ptpru, Ptprv, Ptprz1, Pts, Pttg1, Puf60, Pvalb, Pvr, Pxmp2, Pxmp4, Pycard, Pygb, Pygl, Pygm, Pyy, Pzp2, Qdpr, Qki, Qpct, Qsox1, Qtrt1, Rab10, Rab11a, Rab11b, Rab11fip3, Rab12, Rab13, Rab14, Rab15, Rab1a, Rab1b, Rab1b-ps1, Rab26, Rab27a, Rab27b, Rab28, Rab2a, Rab31, Rab38, Rab3a, Rab3b, Rab3c (PMID 16483693)
